# PJA2
Organism: Homo sapiens
Identifier: O43164
Protein name: E3 ubiquitin-protein ligase Praja-2

Regulation collected from pathway and interaction resources:
- ATM (Serine-protein kinase ATM) acts on PJA2 [SPIKE; PMID 17525332]
- BIRC6+RPS27A complex activates PJA2 [SIGNOR; PMID 34199813]
- BIRC6+UBA52 complex activates PJA2 [SIGNOR; PMID 34199813]
- BIRC6+UBB complex activates PJA2 [SIGNOR; PMID 34199813]
- BIRC6+UBC complex activates PJA2 [SIGNOR; PMID 34199813]
- PRKACA (cAMP-dependent protein kinase catalytic subunit alpha) activates PJA2 [PhosphoSite, SIGNOR, iPTMnet; PMID 21423175]
- RPS27A+UBE2A complex activates PJA2 [SIGNOR; PMID 34199813]
- RPS27A+UBE2B complex activates PJA2 [SIGNOR; PMID 34199813]
- RPS27A+UBE2C complex activates PJA2 [SIGNOR; PMID 34199813]
- RPS27A+UBE2D1 complex activates PJA2 [SIGNOR; PMID 34199813]
- RPS27A+UBE2D2 complex activates PJA2 [SIGNOR; PMID 34199813]
- RPS27A+UBE2D3 complex activates PJA2 [SIGNOR; PMID 34199813]
- RPS27A+UBE2D4 complex activates PJA2 [SIGNOR; PMID 34199813]
- RPS27A+UBE2E1 complex activates PJA2 [SIGNOR; PMID 34199813]
- RPS27A+UBE2E2 complex activates PJA2 [SIGNOR; PMID 34199813]
- RPS27A+UBE2E3 complex activates PJA2 [SIGNOR; PMID 34199813]
- RPS27A+UBE2G1 complex activates PJA2 [SIGNOR; PMID 34199813]
- RPS27A+UBE2G2 complex activates PJA2 [SIGNOR; PMID 34199813]
- RPS27A+UBE2H complex activates PJA2 [SIGNOR; PMID 34199813]
- RPS27A+UBE2I complex activates PJA2 [SIGNOR; PMID 34199813]
- RPS27A+UBE2J1 complex activates PJA2 [SIGNOR; PMID 34199813]
- RPS27A+UBE2J2 complex activates PJA2 [SIGNOR; PMID 34199813]
- RPS27A+UBE2K complex activates PJA2 [SIGNOR; PMID 34199813]
- RPS27A+UBE2L3 complex activates PJA2 [SIGNOR; PMID 34199813]
- RPS27A+UBE2L5 complex activates PJA2 [SIGNOR; PMID 34199813]
- RPS27A+UBE2L6 complex activates PJA2 [SIGNOR; PMID 34199813]
- RPS27A+UBE2M complex activates PJA2 [SIGNOR; PMID 34199813]
- RPS27A+UBE2N complex activates PJA2 [SIGNOR; PMID 34199813]
- RPS27A+UBE2NL complex activates PJA2 [SIGNOR; PMID 34199813]
- RPS27A+UBE2Q1 complex activates PJA2 [SIGNOR; PMID 34199813]
- RPS27A+UBE2Q2 complex activates PJA2 [SIGNOR; PMID 34199813]
- RPS27A+UBE2R2 complex activates PJA2 [SIGNOR; PMID 34199813]
- RPS27A+UBE2S complex activates PJA2 [SIGNOR; PMID 34199813]
- RPS27A+UBE2T complex activates PJA2 [SIGNOR; PMID 34199813]
- RPS27A+UBE2U complex activates PJA2 [SIGNOR; PMID 34199813]
- RPS27A+UBE2V1 complex activates PJA2 [SIGNOR; PMID 34199813]
- RPS27A+UBE2V2 complex activates PJA2 [SIGNOR; PMID 34199813]
- RPS27A+UBE2W complex activates PJA2 [SIGNOR; PMID 34199813]
- RPS27A+UBE2Z complex activates PJA2 [SIGNOR; PMID 34199813]
- UBA52+UBE2A complex activates PJA2 [SIGNOR; PMID 34199813]
- UBA52+UBE2B complex activates PJA2 [SIGNOR; PMID 34199813]
- UBA52+UBE2C complex activates PJA2 [SIGNOR; PMID 34199813]
- UBA52+UBE2D1 complex activates PJA2 [SIGNOR; PMID 34199813]
- UBA52+UBE2D2 complex activates PJA2 [SIGNOR; PMID 34199813]
- UBA52+UBE2D3 complex activates PJA2 [SIGNOR; PMID 34199813]
- UBA52+UBE2D4 complex activates PJA2 [SIGNOR; PMID 34199813]
- UBA52+UBE2E1 complex activates PJA2 [SIGNOR; PMID 34199813]
- UBA52+UBE2E2 complex activates PJA2 [SIGNOR; PMID 34199813]
- UBA52+UBE2E3 complex activates PJA2 [SIGNOR; PMID 34199813]
- UBA52+UBE2G1 complex activates PJA2 [SIGNOR; PMID 34199813]
- UBA52+UBE2G2 complex activates PJA2 [SIGNOR; PMID 34199813]
- UBA52+UBE2H complex activates PJA2 [SIGNOR; PMID 34199813]
- UBA52+UBE2I complex activates PJA2 [SIGNOR; PMID 34199813]
- UBA52+UBE2J1 complex activates PJA2 [SIGNOR; PMID 34199813]
- UBA52+UBE2J2 complex activates PJA2 [SIGNOR; PMID 34199813]
- UBA52+UBE2K complex activates PJA2 [SIGNOR; PMID 34199813]
- UBA52+UBE2L3 complex activates PJA2 [SIGNOR; PMID 34199813]
- UBA52+UBE2L5 complex activates PJA2 [SIGNOR; PMID 34199813]
- UBA52+UBE2L6 complex activates PJA2 [SIGNOR; PMID 34199813]
- UBA52+UBE2M complex activates PJA2 [SIGNOR; PMID 34199813]
- UBA52+UBE2N complex activates PJA2 [SIGNOR; PMID 34199813]
- UBA52+UBE2NL complex activates PJA2 [SIGNOR; PMID 34199813]
- UBA52+UBE2Q1 complex activates PJA2 [SIGNOR; PMID 34199813]
- UBA52+UBE2Q2 complex activates PJA2 [SIGNOR; PMID 34199813]
- UBA52+UBE2R2 complex activates PJA2 [SIGNOR; PMID 34199813]
- UBA52+UBE2S complex activates PJA2 [SIGNOR; PMID 34199813]
- UBA52+UBE2T complex activates PJA2 [SIGNOR; PMID 34199813]
- UBA52+UBE2U complex activates PJA2 [SIGNOR; PMID 34199813]
- UBA52+UBE2V1 complex activates PJA2 [SIGNOR; PMID 34199813]
- UBA52+UBE2V2 complex activates PJA2 [SIGNOR; PMID 34199813]
- UBA52+UBE2W complex activates PJA2 [SIGNOR; PMID 34199813]
- UBA52+UBE2Z complex activates PJA2 [SIGNOR; PMID 34199813]
- UBB+UBE2A complex activates PJA2 [SIGNOR; PMID 34199813]
- UBB+UBE2B complex activates PJA2 [SIGNOR; PMID 34199813]
- UBB+UBE2C complex activates PJA2 [SIGNOR; PMID 34199813]
- UBB+UBE2D1 complex activates PJA2 [SIGNOR; PMID 34199813]
- UBB+UBE2D2 complex activates PJA2 [SIGNOR; PMID 34199813]
- UBB+UBE2D3 complex activates PJA2 [SIGNOR; PMID 34199813]
- UBB+UBE2D4 complex activates PJA2 [SIGNOR; PMID 34199813]
- UBB+UBE2E1 complex activates PJA2 [SIGNOR; PMID 34199813]
- UBB+UBE2E2 complex activates PJA2 [SIGNOR; PMID 34199813]
- UBB+UBE2E3 complex activates PJA2 [SIGNOR; PMID 34199813]
- UBB+UBE2G1 complex activates PJA2 [SIGNOR; PMID 34199813]
- UBB+UBE2G2 complex activates PJA2 [SIGNOR; PMID 34199813]
- UBB+UBE2H complex activates PJA2 [SIGNOR; PMID 34199813]
- UBB+UBE2I complex activates PJA2 [SIGNOR; PMID 34199813]
- UBB+UBE2J1 complex activates PJA2 [SIGNOR; PMID 34199813]
- UBB+UBE2J2 complex activates PJA2 [SIGNOR; PMID 34199813]
- UBB+UBE2K complex activates PJA2 [SIGNOR; PMID 34199813]
- UBB+UBE2L3 complex activates PJA2 [SIGNOR; PMID 34199813]
- UBB+UBE2L5 complex activates PJA2 [SIGNOR; PMID 34199813]
- UBB+UBE2L6 complex activates PJA2 [SIGNOR; PMID 34199813]
- UBB+UBE2M complex activates PJA2 [SIGNOR; PMID 34199813]
- UBB+UBE2N complex activates PJA2 [SIGNOR; PMID 34199813]
- UBB+UBE2NL complex activates PJA2 [SIGNOR; PMID 34199813]
- UBB+UBE2Q1 complex activates PJA2 [SIGNOR; PMID 34199813]
- UBB+UBE2Q2 complex activates PJA2 [SIGNOR; PMID 34199813]
- UBB+UBE2R2 complex activates PJA2 [SIGNOR; PMID 34199813]
- UBB+UBE2S complex activates PJA2 [SIGNOR; PMID 34199813]
- UBB+UBE2T complex activates PJA2 [SIGNOR; PMID 34199813]
- UBB+UBE2U complex activates PJA2 [SIGNOR; PMID 34199813]
- UBB+UBE2V1 complex activates PJA2 [SIGNOR; PMID 34199813]
- UBB+UBE2V2 complex activates PJA2 [SIGNOR; PMID 34199813]
- UBB+UBE2W complex activates PJA2 [SIGNOR; PMID 34199813]
- UBB+UBE2Z complex activates PJA2 [SIGNOR; PMID 34199813]
- UBC+UBE2A complex activates PJA2 [SIGNOR; PMID 34199813]
- UBC+UBE2B complex activates PJA2 [SIGNOR; PMID 34199813]
- UBC+UBE2C complex activates PJA2 [SIGNOR; PMID 34199813]
- UBC+UBE2D1 complex activates PJA2 [SIGNOR; PMID 34199813]
- UBC+UBE2D2 complex activates PJA2 [SIGNOR; PMID 34199813]
- UBC+UBE2D3 complex activates PJA2 [SIGNOR; PMID 34199813]
- UBC+UBE2D4 complex activates PJA2 [SIGNOR; PMID 34199813]
- UBC+UBE2E1 complex activates PJA2 [SIGNOR; PMID 34199813]
- UBC+UBE2E2 complex activates PJA2 [SIGNOR; PMID 34199813]
- UBC+UBE2E3 complex activates PJA2 [SIGNOR; PMID 34199813]
- UBC+UBE2G1 complex activates PJA2 [SIGNOR; PMID 34199813]
- UBC+UBE2G2 complex activates PJA2 [SIGNOR; PMID 34199813]
- UBC+UBE2H complex activates PJA2 [SIGNOR; PMID 34199813]
- UBC+UBE2I complex activates PJA2 [SIGNOR; PMID 34199813]
- UBC+UBE2J1 complex activates PJA2 [SIGNOR; PMID 34199813]
- UBC+UBE2J2 complex activates PJA2 [SIGNOR; PMID 34199813]
- UBC+UBE2K complex activates PJA2 [SIGNOR; PMID 34199813]
- UBC+UBE2L3 complex activates PJA2 [SIGNOR; PMID 34199813]
- UBC+UBE2L5 complex activates PJA2 [SIGNOR; PMID 34199813]
- UBC+UBE2L6 complex activates PJA2 [SIGNOR; PMID 34199813]
- UBC+UBE2M complex activates PJA2 [SIGNOR; PMID 34199813]
- UBC+UBE2N complex activates PJA2 [SIGNOR; PMID 34199813]
- UBC+UBE2NL complex activates PJA2 [SIGNOR; PMID 34199813]
- UBC+UBE2Q1 complex activates PJA2 [SIGNOR; PMID 34199813]
- UBC+UBE2Q2 complex activates PJA2 [SIGNOR; PMID 34199813]
- UBC+UBE2R2 complex activates PJA2 [SIGNOR; PMID 34199813]
- UBC+UBE2S complex activates PJA2 [SIGNOR; PMID 34199813]
- UBC+UBE2T complex activates PJA2 [SIGNOR; PMID 34199813]
- UBC+UBE2U complex activates PJA2 [SIGNOR; PMID 34199813]
- UBC+UBE2V1 complex activates PJA2 [SIGNOR; PMID 34199813]
- UBC+UBE2V2 complex activates PJA2 [SIGNOR; PMID 34199813]
- UBC+UBE2W complex activates PJA2 [SIGNOR; PMID 34199813]
- UBC+UBE2Z complex activates PJA2 [SIGNOR; PMID 34199813]
- FOXP3 (Forkhead box protein P3) regulates transcription of PJA2 [HTRIdb; PMID 20554955]
- TP63 (Tumor protein 63) induces transcription of PJA2 [HTRI, HTRIdb, DoRothEA confidence D; PMID 17521434]
- Phosphorylation at Ser342 by PRKACA [PhosphoSite, SIGNOR; PMID 21423175]
- Phosphorylation at Thr389 by PRKACA [PhosphoSite, SIGNOR; PMID 21423175]
- Binding partners, no direction known: MAGED1 [HPRD, SPIKE; PMID 11959851, 16713569]; UBE2D2 [BioGRID, HINT, HPRD, Lit-BM-17, SPIKE; PMID 28345603, 12036302, 36744302, 19690564]; UBE2D3 [HINT, Lit-BM-17, SPIKE; PMID 21423175, 23652010, 19690564]

Intercellular roles and location: intracellular, plasma membrane